CueR regulon
Magnetospirillum magneticum AMB-1, RegPrecise 3

Biological process: Copper resistance
Effector: Copper ion, (Cu+)
Regulator family: MerR
Regulator locus tag: amb1808
Regulog: CueR - Rhodospirillales
Regulator type: Transcription factor
Regulation mode: activator (repressor)
Size: 3 genes in 2 operons
Method: comparative genomics reconstruction; positions are relative to the first gene's start codon

Regulated operons:
Operon copZ
  Site: ACCTTCCATGGGCTGGAAGGT at -61 (score 5.2)
  copZ (amb1810): Copper chaperone
Operon copA-cueR
  Site: ACCTTCCCGTTGCTGGAAGGT at -26 (score 5.9)
  copA (amb1807): Copper-translocating P-type ATPase (EC 3.6.3.4)
  cueR (amb1808): Copper-responsive transcriptional regulator, MerR family
